Obidoxime Chloride
Oryctolagus cuniculus, Comparative Toxicogenomics Database, MeSH D009768

Interactions in context:
- Obidoxime Chloride inhibits the reaction [Paraoxon results in decreased activity of ACHE protein] (PMID 20971170)
